A KEGG ortholog group

Functional classification
KEGG Orthology (KO) > Brite Hierarchies > Protein families: signaling and cellular processes > Domain-containing proteins not elsewhere classified
Domain-containing proteins not elsewhere classified > Other domain-containing proteins > RRM domain-containing proteins

The ortholog described above: SAFB-like transcription modulator
KEGG ortholog K25093
Symbol: SLTM

Genes in model organisms
Homo sapiens (human): SLTM
Mus musculus (house mouse): Sltm
Rattus norvegicus (rat): Sltm
Danio rerio (zebrafish): sltm

References
Chan CW et al. A novel member of the SAF (scaffold attachment factor)-box protein family inhibits gene expression and induces apoptosis. Biochem J 407:355-62 (2007) PMID:17630952
